Bag4: innate immunity interactions
Curated in InnateDB. Organism: Mus musculus.

- Bag4 physically interacts with Stat3 (physical interaction; Bag4 dna). chromatin immunoprecipitation assays, fibroblast, embryonic fibroblast cell line, PMID 18065416